A pathway in Rattus norvegicus.

Steps of the pathway (the order is not curated; it follows the arrows of the diagram):
1. Il6ra -> Il6st
2. Tyk2 -> Tyk2
3. Jak2 -> Il6st
4. Jak2 -> Jak2
5. Jak2 -> Shc1
6. Jak2 -> Ptpn11
7. Il6st is linked to Il6st
8. Il6st -> Erbb2
9. Erbb2 -> Erbb2
10. Erbb2 -> Shc1
11. Shc1 -> Grb2
12. Grb2 -> Ptpn11
13. Grb2 -> Gab2
14. Grb2 -> Gab1
15. Ptpn11 -> Socs3
16. Ptpn11 -> Gab2
17. Ptpn11 -> Gab1
18. Ptpn11 -> Ptk2b
19. Ptpn11 is linked to Ptk2b
20. Ptpn11 -> Stat3
21. Gab1 -> Pik3r1
22. Stat3 -> Pik3r2
23. Stat3 -> Stat3
24. Stat3 -> Mapk1
25. Jak1 -> Btk
26. Jak1 -> Jak1
27. Jak1 -> Tec
28. Jak1 -> Ptpn11
29. Tec -> Ptpn11
30. Rac1 -> Vav1
31. Hck -> Hck
32. Prkcd -> Stat3
33. Hras -> Pik3r2
34. D -> Bad
35. Sgk (Sgk1) -> Sgk (Sgk1) (dashed line)
36. Stat1 -> Stat1
37. D -> Stat3
38. Map3k7 -> Map2k6
39. RGD1561602 (Nlk) -> RGD1561602 (Nlk)
40. Cebpb -> Cebpb
41. Erbb3 -> Shc1
42. D -> Hck
43. D -> Cdk5
44. Cdk5 -> Mapt
45. D -> Mapkapk2
46. Mapkapk2 -> Hspb1
47. Nfkb1 -> Nfkb1 (dashed line)
48. Nfkb1 -> Cebpb
49. Map3k7 -> Map3k7 (dashed line)
50. Mapk14 -> Mapk14 (dashed line)
51. D -> Mapk14
52. Ep300 -> Stat3
53. D is linked to Il6st
54. D is linked to D
55. D -> Tec

Also drawn, without a connecting line: Ppp2r1a; Ppp2r1b; Ppp2r2a; Ppp2r2b; Ppp2ca; Ppp2cb; Ppp2r2c; Ppp2r3a; PPP2R3B; Ppp2r4 (Ptpa); Ppp2r5a; Ppp2r5b; PPP2R5C; Ppp2r5d; Ppp2r5e; Cdk5r1; Stat3; Stat1

Gene products (100): Ppp2r5e, Map3k7, Nlk, Stat3, Stat1, Hsp90aa1, Btk, Crebbp, Hspb1, Ppp2r1a, Casp3, Nfkb1, Gab1, Stat5b, Bad, Cebpb, Ar, Foxo1, Prkcd, Hras, Cdk5r1, Ptk2, Il6r, Tec, Ncoa1, Map2k6, Inppl1, Ppp2r5d, Cdk5, Mapt, Tyk2, Sgk1, Ppp2cb, Il6, Grb2, Ep300, Ptpn11, Ppp2r1b, Map2k1, Fes, Gsk3b, Ppp2r3a, Mapk3, Mapk1, Akt1, Foxo4, Rps6kb1, Erbb2, Jak1, Pik3r1, Mapk14, Raf1, Ppp2r5c, Hck, Ppp2ca, Vav1, Jak2, Rps6ka2, Inpp5d, Ppp2r3b, Gab2, Ptpa, Erbb3, Fgr, Map3k4, Foxo3, Casp9, Ppp2r5b, Ppp2r5a, Ppp2r2c, Cd40, Hdac1, Sos1, Eif2a, Il6st, Stat5a, Jun, Daxx, Hnf1a, Fyn, Plcg1, Rac1, Cdk9, Bmx, Socs3, Shc1, Lyn, Pxn, Pik3r2, Map2k2, Mapk8, Map2k4, Ppp2r2a, Ptk2b, Fos, Rb1, Ppp2r2b, Eif4ebp1, Mapkapk2, Eif4e

This is the pathway: IL-6 signaling pathway
Rattus norvegicus pathway, WikiPathways WP135
Classified as: interleukin-6 signaling pathway

IL-6 is a pleiotropic cytokine with important role in immune regulation, hematopoiesis, inflammation and oncogenesis. IL-6-type cytokines exert their action via the signal transducer gp130 that associates with IL6R in a cooperative manner to form a hexameric signal transducing complex, capable of activating the down stream mediators of this signaling pathway. This mechanism of signal transduction is shared by other members of the IL-6 type cytokines like IL-11, leukaemia inhibitory factor, oncostatin M, ciliary neurotrophic factor and cardiotrophin-1 that use gp130 as a common subunit of the signal transducing complex. IL-6 stimulation leads to the activation of JAK/STAT pathway. Both STAT1 and STAT3 are phosphorylated and are able to form homo- and heterodimers after activation leading to their nuclear localization and subsequent regulation of transcription of respective target genes. SHP-2 is one of the ubiquitous tyrosine phosphatases and IL-6 stimulation leads to the SHP2-dependent activation of MAPKs, it also links the Grb2-SOS complex and Gab1 to gp130. Phosphorylated Gab1 acts as an adapter and is involved in the indirect association of SHP-2 and PI-3 kinase. Downstream activation of Vav1, Rac-1 and MAP2K4 is necessary for the IL-6-mediated STAT3 phosphorylation and transactivation to accomplish its effects. STAT3 is also phosphorylated by PKCD and it causes inhibition of STAT3 DNA binding and transcriptional activity. PTPN11 and SOCS3 exert inhibitory function and thus lead to down regulation of the signaling cascade.

Diagram labels: Accession Number: NetPath 18; Receptor; Ligand; Molecule in the pathway; Proteins in a complex interaction; Enzyme complex; Molecular association; (Protein-Protein interaction); Reactions through unknown mechanisms/molecules; Autophosphorylation; Acetylation; Deacetylation; Glycosylation; Methylation; CY->EN; Demethylation; Early Endosomes; Palmitoylation; Phosphorylation; Dephosphorylation; Proteolytic cleavage; Sumoylation; CY->NU; Desumoylation; Ubiquitination; Deubiquitination; Activation; Inhibition; Complex formation; Recruitment; Control; Translocation; Cytoplasm; Extracellular; Endosome; Endoplasmic reticulum; Golgi apparatus; Mitochondrion; Nucleus; Plasma membrane